One subsystem of Gautam2020-Metabolic network of Thermotoga sp. Strain RQ7 (BioModels BIOMD0000001092), a genome-scale metabolic model of Thermotoga sp. RQ7: 15 reactions and 15 genes.
The model assigns no subsystems; reactions are grouped by the KEGG pathway of their KEGG reaction, so a group may be only a fragment of its pathway.

1. Acetaldehyde dehydrogenase (acetylating), EC 1.2.1.10
   Acetaldehyde + CoA + NAD -> Acetyl_CoA + H + NADH; Nicotinamide adenine dinucleotide - reduced  (cytosol)
   Genes: TRQ7_RS00035 and TRQ7_RS04350

2. 2-isopropylmalate synthase, EC 2.3.3.13
   3-Methyl-2-oxobutanoate + Acetyl_CoA + H2O -> 3-Carboxy-3-hydroxy-4-methylpentanoate + CoA + H  (cytosol)
   Genes: TRQ7_RS02010

3. Acetyl-CoA carboxylase, EC 6.4.1.2
   Acetyl_CoA + ATP + Bicarbonate -> ADP + H + Malonyl-CoA + Phosphate  (cytosol)
   Genes: TRQ7_RS01065 and TRQ7_RS01075

4. Phosphate acetyl/butaryl transferase, EC 2.3.1.8
   Acetyl_CoA + Phosphate <-> Acetylphosphate + CoA  (cytosol)
   Genes: TRQ7_RS08535

5. ATP acetate phosphotransferase c, EC 2.7.2.15, 2.7.2.1
   ATP + Acetate <-> ADP + Acetylphosphate  (cytosol)
   Genes: TRQ7_RS03465

6. Acylphosphate phosphohydrolase, EC 3.6.1.7
   Acetylphosphate + H2O -> Acetate + H + Phosphate  (cytosol)
   Genes: TRQ7_RS07105

7. S Lactate NAD oxidoreductase c, EC 1.1.1.27
   NAD + L_Lactate <-> H + NADH; Nicotinamide adenine dinucleotide - reduced + Pyruvate  (cytosol)
   Genes: TRQ7_RS05350

8. Malate dehydrogenase, EC 1.1.1.37, 1.1.1.299
   L_Malate + NAD <-> H + NADH; Nicotinamide adenine dinucleotide - reduced + Oxaloacetate  (cytosol)
   Genes: TRQ7_RS05350

9. Lactaldehyde dehydrogenase, EC 1.2.1.22
   H2O + L-Lactaldehyde + NAD <-> 2 H + L_Lactate + NADH; Nicotinamide adenine dinucleotide - reduced  (cytosol)

10. Oxaloacetate decarboxylase, EC 4.1.1.3, 1.1.1.38, 1.1.1.40
   H + Oxaloacetate -> CO2 + Pyruvate  (cytosol)
   Genes: TRQ7_RS04265

11. Pyruvate,phosphate dikinase, EC 2.7.9.1
   ATP + Phosphate + Pyruvate -> AMP + H + Phosphoenolpyruvate + Diphosphate  (cytosol)
   Genes: TRQ7_RS03475

12. ATP pyruvate 2 O phosphotransferase c, EC 2.7.1.40
   H + ADP + Phosphoenolpyruvate -> ATP + Pyruvate  (cytosol)
   Genes: TRQ7_RS03795

13. Pyruvate carboxylase, EC 6.4.1.1
   ATP + Bicarbonate + Pyruvate -> ADP + H + Oxaloacetate + Phosphate  (cytosol)

14. Fumarase, fumarate hydratase, EC 4.2.1.2
   Fumarate + H2O <-> L_Malate  (cytosol)
   Genes: TRQ7_RS02070 and TRQ7_RS02075

15. Malic enzyme (NAD), EC 1.1.1.38, 1.1.1.39
   L_Malate + NAD -> CO2 + NADH; Nicotinamide adenine dinucleotide - reduced + Pyruvate  (cytosol)
   Genes: TRQ7_RS02065

Genes: TRQ7_RS05350, TRQ7_RS03795, TRQ7_RS00035, TRQ7_RS04350, TRQ7_RS02010, TRQ7_RS03475, TRQ7_RS01065, TRQ7_RS01075, TRQ7_RS02065, TRQ7_RS02070, TRQ7_RS02075, TRQ7_RS08535, TRQ7_RS03465, TRQ7_RS07105, TRQ7_RS04265

Subsystem: Pyruvate metabolism